A KEGG ortholog group

Pathways
- NF-kappa B signaling pathway (map04064)
- RIG-I-like receptor signaling pathway (map04622)
- Cytosolic DNA-sensing pathway (map04623)
- Hepatitis C (map05160)
- Hepatitis B (map05161)
- Measles (map05162)
- Influenza A (map05164)
- Herpes simplex virus 1 infection (map05168)
- Epstein-Barr virus infection (map05169)
- Coronavirus disease - COVID-19 (map05171)

Diseases
- Singleton-Merten syndrome (H01571)

Functional classification
- KEGG Orthology (KO) > Brite Hierarchies > Protein families: signaling and cellular processes > Pattern recognition receptors
- Enzymes > 5. Isomerases > 5.6  Isomerases altering macromolecular conformation > 5.6.2  Enzymes altering nucleic acid conformation > 5.6.2.6  RNA 3'-5' helicase
- Pattern recognition receptors > Cytoplasmic pattern recognition receptors > RIG-I-like receptors

This ortholog is ATP-dependent RNA helicase DDX58.
KEGG ortholog K12646
Symbol: RIGI, DDX58
EC: 5.6.2.6

Genes in model organisms
- Homo sapiens (human): RIGI
- Mus musculus (house mouse): Rigi
- Caenorhabditis elegans (nematode): drh-3
- Rattus norvegicus (rat): Rig1
- Danio rerio (zebrafish): rigi

Cross-references
- GO: 0034458

References
- Yoneyama M et al. The RNA helicase RIG-I has an essential function in double-stranded RNA-induced innate antiviral responses. Nat Immunol 5:730-7 (2004) doi:10.1038/ni1087
- Imaizumi T et al. Retinoic acid-inducible gene-I is induced in endothelial cells by LPS and regulates expression of COX-2. Biochem Biophys Res Commun 292:274-9 (2002) doi:10.1006/bbrc.2002.6650
